SORT1
Type: protein
Organism: Homo sapiens
Identifier: Q99523
Protein name: Sortilin

Targets:
- SORT1 up-regulates the quantity of APOA1 by binding. PMID 23283348
- SORT1 up-regulates the quantity of APOE by binding. PMID 23283348